Reactions of EC class 2.3.1 outside named pathways (BKMS-react) (part 2 of 6)

- sterol O-acyltransferase (EC 2.3.1.26): docosahexaenoyl-CoA + cholesterol = CoA + cholesteryl docosahexaenoate
   note: natural substrates
   ids: MetaCyc RXN-20226; BRENDA BS409334
- benzyl alcohol O-benzoyltransferase (EC 2.3.1.196): benzoyl-CoA + 2-phenylethanol = 2-phenylethyl benzoate + CoA
   note: natural substrates
   ids: MetaCyc RXN-11265; BRENDA BS410749
- 2,3',4,6-tetrahydroxybenzophenone synthase (EC 2.3.1.151); bisdemethoxycurcumin synthase (EC 2.3.1.211);  (EC 2.3.1.M86): trans-cinnamoyl-CoA + malonyl-CoA + H+ = (E)-4-hydroxy-6-(styryl)pyran-2-one + CO2 + coenzyme A
   note: natural substrates
   ids: MetaCyc RXN-20964; BRENDA BS419945
- alcohol O-acetyltransferase (EC 2.3.1.84): butanoyl-CoA + butanol = CoA + butyl butanoate
   note: natural substrates
   ids: MetaCyc RXN-18672; BRENDA BS420423
-  (EC 2.3.1); alcohol O-acetyltransferase (EC 2.3.1.84): hexanoyl-CoA + ethanol = CoA + ethyl hexanoate
   note: natural substrates
   ids: MetaCyc RXN3O-9873; BRENDA BS420773
-  (EC 2.3.1); 3,5,7-trioxododecanoyl-CoA synthase (EC 2.3.1.206); 1,3,6,8-tetrahydroxynaphthalene synthase (EC 2.3.1.233); chalcone synthase (EC 2.3.1.74): hexanoyl-CoA + malonyl-CoA + H2O = triketide pyrone + coenzyme A + CO2 + OH-
   note: natural substrates
   ids: MetaCyc RXN-10688; SABIO-RK 15607; BRENDA BS430245
- 1-acylglycerol-3-phosphate O-acyltransferase (EC 2.3.1.51): myristoyl-CoA + 1-myristoyl-sn-glycerol 3-phosphate = CoA + 1,2-dimyristoyl-sn-glycerol 3-phosphate
   note: natural substrates
   ids: MetaCyc RXN-17021; BRENDA BS434692
- very-long-chain ceramide synthase (EC 2.3.1.297): cerotoyl-CoA + phytosphingosine = N-(hexacosanoyl)-phytosphingosine + coenzyme A + H+
   note: natural substrates
   ids: MetaCyc RXN-20398; BRENDA BS435520
- L-glutamate-5-semialdehyde N-acetyltransferase (EC 2.3.1.271): acetyl-CoA + L-azetidine-2-carboxylic acid = CoA + N-acetyl-L-azetidine-2-carboxylic acid
   note: natural substrates
   ids: MetaCyc RXN-19375; BRENDA BS444200
- sphingosine N-acyltransferase (EC 2.3.1.24); very-long-chain ceramide synthase (EC 2.3.1.297); ultra-long-chain ceramide synthase (EC 2.3.1.298); sphingoid base N-stearoyltransferase (EC 2.3.1.299);  (EC 2.3.1.M71): D-erythro-sphinganine + arachidoyl-CoA = N-arachidoyl-D-sphinganine + CoA
   note: natural substrates
   ids: MetaCyc RXN-20370; BRENDA BS448542
- very-long-chain ceramide synthase (EC 2.3.1.297); ultra-long-chain ceramide synthase (EC 2.3.1.298): D-erythro-sphinganine + behenoyl-CoA = N-behenoyl-D-sphinganine + CoA
   note: natural substrates
   ids: MetaCyc RXN-20369; BRENDA BS448543
- very-long-chain ceramide synthase (EC 2.3.1.297); ultra-long-chain ceramide synthase (EC 2.3.1.298): D-erythro-sphinganine + cerotoyl-CoA = N-cerotoyl-D-sphinganine + CoA
   note: natural substrates
   ids: MetaCyc RXN-20372; BRENDA BS448544
- very-long-chain ceramide synthase (EC 2.3.1.297); ultra-long-chain ceramide synthase (EC 2.3.1.298): D-erythro-sphinganine + lignoceroyl-CoA = N-lignoceroyl-D-sphinganine + CoA
   note: natural substrates
   ids: MetaCyc RXN-20371; BRENDA BS448547
- sphingosine N-acyltransferase (EC 2.3.1.24): dihydrosphingosine + myristoyl-CoA = N-myristoyldihydrosphingosine + CoA
   note: natural substrates
   ids: MetaCyc RXN-20368; BRENDA BS448557
- sphingosine N-acyltransferase (EC 2.3.1.24); very-long-chain ceramide synthase (EC 2.3.1.297); ultra-long-chain ceramide synthase (EC 2.3.1.298); sphingoid base N-stearoyltransferase (EC 2.3.1.299);  (EC 2.3.1.M71): dihydrosphingosine + stearoyl-CoA = N-stearoyldihydrosphingosine + CoA
   note: natural substrates
   ids: MetaCyc RXN-20366; BRENDA BS448560,BS448956
- very-long-chain ceramide synthase (EC 2.3.1.297): lignoceroyl-CoA + phytosphingosine = N-lignoceroylphytosphinganine + CoA
   note: natural substrates
   ids: MetaCyc RXN-20399; BRENDA BS448738
- glycerol-3-phosphate 2-O-acyltransferase (EC 2.3.1.198): hexadecane-1,16-dioyl-CoA + sn-glycerol 3-phosphate = CoA + 2-hexadecane-1,16-dioyl-sn-glycerol 3-phosphate
   note: natural substrates
   ids: MetaCyc RXN-13735; BRENDA BS455762
- alpha-tubulin N-acetyltransferase (EC 2.3.1.108); histone acetyltransferase (EC 2.3.1.48): acetyl-CoA + [alpha-tubulin]-L-lysine = CoA + [alpha-tubulin]-N6-acetyl-L-lysine
   note: natural substrates
   ids: KEGG R04192; BRENDA BR43972
- trehalose O-mycolyltransferase (EC 2.3.1.122): 2 alpha,alpha-trehalose 6-mycolate = alpha,alpha-trehalose + alpha,alpha-trehalose 6,6'-bismycolate
   note: natural substrates
   ids: KEGG R07248; BRENDA BR43984
- isocitrate O-dihydroxycinnamoyltransferase (EC 2.3.1.126): caffeoyl-CoA + isocitrate = CoA + 2-O-caffeoylisocitrate
   note: natural substrates
   ids: KEGG R01946; BRENDA BR43987
- glucarate O-hydroxycinnamoyltransferase (EC 2.3.1.131): sinapoyl-CoA + glucarate = CoA + O-sinapoylglucarate
   note: natural substrates
   ids: KEGG R02899; BRENDA BR43993
- glycoprotein O-fatty-acyltransferase (EC 2.3.1.142): palmitoyl-CoA + mucus glycoprotein = CoA + O-palmitoylglycoprotein
   note: natural substrates, protein
   ids: KEGG R04021; BRENDA BR44003
- deacetyl-[citrate-(pro-3S)-lyase] S-acetyltransferase (EC 2.3.1.49): S-acetylphosphopantetheine + holo-[citrate (pro-3S)-lyase] = phosphopantetheine + acetyl-[citrate (pro-3S)-lyase]
   note: natural substrates, protein
   ids: KEGG R04588; BRENDA BR44050
- diamine N-acetyltransferase (EC 2.3.1.57): Acetyl-CoA + Alkane-alpha,omega-diamine <=> CoA + N-Acetyldiamine
   note: natural substrates
   ids: KEGG R03910; BRENDA BR44058
- dihydrolipoyllysine-residue succinyltransferase (EC 2.3.1.61): succinyl-CoA + enzyme N6-(dihydrolipoyl)lysine = CoA + enzyme N6-(S-succinyldihydrolipoyl)lysine
   note: 2-oxoglutarate dehydrogenase complex:dihydrolipoyllysine-residue succinyltransferase   a part of multi-step reaction (see R08549, R01700+R02570+R07618)   following after R01700; natural substrates, protein
   ids: KEGG R02570; BRENDA BR44062
- long-chain-alcohol O-fatty-acyltransferase (EC 2.3.1.75): acyl-CoA + a long-chain alcohol = CoA + a long-chain ester
   note: natural substrates
   ids: KEGG R01999; BRENDA BR44077
- heparan-alpha-glucosaminide N-acetyltransferase (EC 2.3.1.78): acetyl-CoA + heparan sulfate alpha-D-glucosaminide = CoA + heparan sulfate N-acetyl-alpha-D-glucosaminide
   note: natural substrates
   ids: KEGG R04466; BRENDA BR44080
- glycylpeptide N-tetradecanoyltransferase (EC 2.3.1.97): tetradecanoyl-CoA + glycylpeptide = CoA + N-tetradecanoyl-glycylpeptide
   note: natural substrates
   ids: KEGG R03992; SABIO-RK 3727; BRENDA BR44100,BS407408
- quinate O-hydroxycinnamoyltransferase (EC 2.3.1.99): feruloyl-CoA + quinate = CoA + O-feruloylquinate
   note: natural substrates
   ids: KEGG R02195; BRENDA BR44102
- glucarolactone O-hydroxycinnamoyltransferase (EC 2.3.1.132): sinapoyl-CoA + glucarolactone = CoA + O-sinapoylglucarolactone
   note: natural substrates
   ids: KEGG R03861; BRENDA BR47642
- acetyl-S-ACP:malonate ACP transferase (EC 2.3.1.187): an acetyl-[acyl-carrier protein] + malonate = a malonyl-[acyl-carrier protein] + acetate
   note: natural substrates, generic, protein
   ids: KEGG R08944; BRENDA BR48965
- very-long-chain 3-oxoacyl-CoA synthase (EC 2.3.1.199): Very-long-chain acyl-CoA + Malonyl-CoA <=> Very-long-chain 3-oxoacyl-CoA + CO2 + CoA
   note: natural substrates, generic
   ids: BRENDA BR50172
- cyanidin 3-O-(6-O-glucosyl-2-O-xylosylgalactoside) 6'''-O-hydroxycinnamoyltransferase (EC 2.3.1.213): 1-O-(4-hydroxycinnamoyl)-beta-D-glucose + cyanidin 3-O-(6-O-beta-D-glucosyl-2-O-beta-D-xylosyl-beta-D-galactoside) = beta-D-glucose + cyanidin 3-O-[6-O-(6-O-4-hydroxycinnamoyl-beta-D-glucosyl)-2-O-beta-D-xylosyl-beta-D-galactoside]
   note: natural substrates
   ids: BRENDA BR50405
- anthocyanidin 3-O-glucoside 6''-O-acyltransferase (EC 2.3.1.215): 4-hydroxycinnamoyl-CoA + an anthocyanidin 3-O-beta-D-glucoside = CoA + an anthocyanidin 3-O-[6-O-(4-hydroxycinnamoyl)-beta-D-glucoside]
   note: natural substrates
   ids: BRENDA BR50407
- [Wnt protein] O-palmitoleoyl transferase (EC 2.3.1.250): Palmitoleoyl-CoA + [Wnt]-L-serine <=> CoA + [Wnt]-O-(9Z)-hexadec-9-enoyl-L-serine
   note: natural substrates
   ids: BRENDA BR51402
- 2-oxo-3-(phosphooxy)propyl 3-oxoalkanoate synthase (EC 2.3.1.277): a medium-chain 3-oxoacyl-[acyl-carrier protein] + glycerone phosphate = 2-oxo-3-(phosphooxy)propyl 3-oxoalkanoate + a holo-[acyl-carrier protein]
   note: natural substrates, generic, protein
   ids: BRENDA BR52575
- poly[(R)-3-hydroxyalkanoate] polymerase (EC 2.3.1.304): (3R)-3-Hydroxyacyl-CoA + Poly[(R)-3-hydroxyalkanoate]n(n) <=> CoA + Poly[(R)-3-hydroxyalkanoate]n(n+1)
   note: natural substrates, generic, polymer
   ids: BRENDA BR53284
- tubulin N-terminal N-acetyltransferase NAT9 (EC 2.3.1.308): Acetyl-CoA + N-Terminal-L-methionyl-[tubulin] <=> N-Terminal-Nalpha-acetyl-L-methionyl-[tubulin] + CoA
   note: natural substrates
   ids: BRENDA BR53421
- D-amino-acid N-acetyltransferase (EC 2.3.1.36): acetyl-CoA + D-phenylalanine = CoA + N-acetyl-D-phenylalanine
   note: natural substrates
   ids: KEGG R03903; BRENDA BS320824
- monoterpenol O-acetyltransferase (EC 2.3.1.69): acetyl-CoA + (-)-menthol = CoA + (-)-menthyl acetate
   note: natural substrates
   ids: KEGG R08530; BRENDA BS321208
- monoterpenol O-acetyltransferase (EC 2.3.1.69): acetyl-CoA + (+)-neomenthol = CoA + neomenthyl acetate
   note: natural substrates
   ids: KEGG R08531; BRENDA BS321209
-  (EC 2.3.1); fatty-acyl-CoA synthase system (EC 2.3.1.86): acetyl-CoA + 7 malonyl-CoA + 7 NADH + 7 NADPH + 14 H+ = palmitoyl-CoA + 7 CoA + 7 CO2 + 7 NAD+ + 7 NADP+ + 7 H2O
   note: natural substrates, multi-step reaction, generic
   ids: BRENDA BS321418
- phosphatidylcholine-retinol O-acyltransferase (EC 2.3.1.135): Phosphatidylcholine + Retinol-(cellular-retinol-binding-protein) <=> 2-Acyl-sn-glycero-3-phosphocholine + Retinyl-ester-(cellular-retinol-binding-protein)
   note: general reaction (see R08387 and R08389); natural substrates, generic, protein
   ids: KEGG R04514; BRENDA BS355441
- CO-methylating acetyl-CoA synthase (EC 2.3.1.169): acetyl-CoA + corrinoid protein = CoA + CO + methylcorrinoid protein
   note: natural substrates, protein
   ids: KEGG R08433; BRENDA BS419317
- 2-heptyl-4(1H)-quinolone synthase (EC 2.3.1.230): 3-oxodecanoate + 2-aminobenzoyl-CoA = CoA + 2-heptyl-4(1H)-quinolone + CO2 + H2O
   note: natural substrates, multi-step reaction
   ids: BRENDA BS422538
- glycerophospholipid arachidonoyl-transferase (CoA-independent) (EC 2.3.1.147): 1-Alkyl-2-arachidonyl-sn-glycero-3-phosphocholine + 1-Alkyl-2-lyso-sn-glycero-3-phosphoethanolamine <=> 1-Alkyl-2-arachidonyl-sn-glycero-3-phosphoethanolamine + 1-Organyl-2-lyso-sn-glycero-3-phosphocholine
   note: natural substrates, generic
   ids: KEGG R04720; MetaCyc 2.3.1.147-RXN
- propanoyl-CoA C-acyltransferase (EC 2.3.1.176): 4,8,12-Trimethyltridecanoyl-CoA + Propanoyl-CoA <=> 3-Oxopristanoyl-CoA + CoA
   note: natural substrates
   ids: KEGG R05330; MetaCyc 2.3.1.154-RXN
- (aminoalkyl)phosphonate N-acetyltransferase (EC 2.3.1.280): Acetyl-CoA + 2-Aminoethylphosphonate <=> 2-Acetamidoethylphosphonate + CoA
   note: natural substrates
   ids: MetaCyc RXN-17962
- lipid IVA palmitoyltransferase (EC 2.3.1.251): Palmitoylphosphatidylcholine + KDO2-lipid A <=> 2-Acyl-sn-glycero-3-phosphocholine + C16-KDO2-lipid A
   note: natural substrates, generic
   ids: MetaCyc RXN-20918
- acyl-[acyl-carrier protein]—UDP-2-acetamido-3-amino-2,3-dideoxy-alpha-D-glucopyranose N-acyltransferase (EC 2.3.1.305): (3R)-3-Hydroxyacyl-[acyl-carrier protein] + UDP-2-acetamido-3-amino-2,3-dideoxy-alpha-D-glucopyranose <=> Acyl-carrier protein + UDP-2-acetamido-2,3-dideoxy-3-{[(3R)-3-hydroxyacyl]amino}-alpha-D-glucopyranose
   note: natural substrates, generic, protein
   ids: MetaCyc RXN-22425
- N-hydroxyarylamine O-acetyltransferase (EC 2.3.1.118); arylamine N-acetyltransferase (EC 2.3.1.5): acetyl-CoA + 2-aminofluorene = CoA + 2-acetylaminofluorene
   note: natural substrates
   ids: SABIO-RK 15226; BRENDA BS320362
- N-hydroxyarylamine O-acetyltransferase (EC 2.3.1.118); arylamine N-acetyltransferase (EC 2.3.1.5): acetyl-CoA + o-aminobenzoic acid = CoA + N-acetyl-o-aminobenzoic acid
   note: natural substrates
   ids: SABIO-RK 14454; BRENDA BS320369
- diacylglycerol O-acyltransferase (EC 2.3.1.20): oleoyl-CoA + 1,2-dioleoyl-sn-glycerol = CoA + trioleoylglycerol
   note: natural substrates
   ids: SABIO-RK 8003; BRENDA BS320661
- D-amino-acid N-acetyltransferase (EC 2.3.1.36): acetyl-CoA + D-alanine = CoA + N-acetyl-D-alanine
   note: natural substrates
   ids: SABIO-RK 16058; BRENDA BS320816
- D-amino-acid N-acetyltransferase (EC 2.3.1.36): acetyl-CoA + D-serine = CoA + N-acetyl-D-serine
   note: natural substrates
   ids: SABIO-RK 16057; BRENDA BS320825
- glycerone-phosphate O-acyltransferase (EC 2.3.1.42): palmitoyl-CoA + dihydroxyacetone phosphate = CoA + monopalmitoyldihydroxyacetone phosphate
   note: natural substrates
   ids: SABIO-RK 11908; BRENDA BS320887
- lysine N-acetyltransferase (EC 2.3.1.32); histone acetyltransferase (EC 2.3.1.48): acetyl-CoA + histone = CoA + acetylhistone
   note: natural substrates
   ids: SABIO-RK 3336; BRENDA BS320931
- arylamine N-acetyltransferase (EC 2.3.1.5); aralkylamine N-acetyltransferase (EC 2.3.1.87): acetyl-CoA + tryptamine = CoA + N-acetyltryptamine
   note: natural substrates
   ids: SABIO-RK 14676; BRENDA BS320953
- phosphatidylcholine-sterol O-acyltransferase (EC 2.3.1.43): phosphatidylcholine + cholesterol = 1-acylglycerophosphocholine + cholesteryl ester
   note: natural substrates
   ids: SABIO-RK 14076; BRENDA BS378721
-  (EC 2.3.1); 3,5,7-trioxododecanoyl-CoA synthase (EC 2.3.1.206): H+ + hexanoyl-CoA + malonyl-CoA = tetraketide pyrone + coenzyme A + CO2
   note: natural substrates
   ids: MetaCyc RXN-10689; SABIO-RK 15651
-  (EC 2.3.1); 3,5,7-trioxododecanoyl-CoA synthase (EC 2.3.1.206): hexanoyl-CoA + malonyl-CoA + H+ = olivetol + coenzyme A + CO2
   note: natural substrates
   ids: MetaCyc RXN-10687; SABIO-RK 15652
-  (EC 2.3.1); very-long-chain 3-oxoacyl-CoA synthase (EC 2.3.1.199): malonyl-CoA + lauroyl-CoA + H+ = 3-oxomyristoyl-CoA + CO2 + coenzyme A
   note: natural substrates
   ids: MetaCyc RXN-9646; SABIO-RK 15888
-  (EC 2.3.1); very-long-chain 3-oxoacyl-CoA synthase (EC 2.3.1.199): malonyl-CoA + myristoyl-CoA + H+ = 3-oxopalmitoyl-CoA + CO2 + coenzyme A
   note: natural substrates
   ids: MetaCyc RXN-9647; SABIO-RK 15889
- dihydrolipoyllysine-residue succinyltransferase (EC 2.3.1.61): Glutaryl-CoA + Enzyme N6-(dihydrolipoyl)lysine <=> CoA + [Dihydrolipoyllysine-residue succinyltransferase] S-glutaryldihydrolipoyllysine
   note: 2-oxoglutarate dehydrogenase complex:dihydrolipoyllysine-residue succinyltransferase   a part of multi-step reaction (see R01933, R01940+R02571+R07618)   following after R01940; natural substrates, protein
   ids: KEGG R02571
- glycerol-3-phosphate 1-O-acyltransferase (EC 2.3.1.15): 2,3-Dehydroacyl-CoA + sn-Glycerol 3-phosphate <=> CoA + 1-Acyl-sn-glycerol 3-phosphate
   note: natural substrates, generic
   ids: KEGG R02617
- diacylglycerol O-acyltransferase (EC 2.3.1.20): 2,3-Dehydroacyl-CoA + 1,2-Diacyl-sn-glycerol <=> CoA + Triacylglycerol
   note: natural substrates, generic
   ids: KEGG R02694
- 1-acylglycerol-3-phosphate O-acyltransferase (EC 2.3.1.51): 2,3-Dehydroacyl-CoA + 1-Acyl-sn-glycerol 3-phosphate <=> CoA + Phosphatidate
   note: natural substrates, generic
   ids: KEGG R02760
- histone acetyltransferase (EC 2.3.1.48): Acetyl-CoA + Histone-L-lysine <=> CoA + Histone N6-acetyl-L-lysine
   note: natural substrates
   ids: KEGG R03552
- 2-acylglycerol O-acyltransferase (EC 2.3.1.22): 2,3-Dehydroacyl-CoA + 2-Acylglycerol <=> CoA + 1,2-Diacyl-sn-glycerol
   note: see R03756 (1-acyl type reaction); natural substrates, generic
   ids: KEGG R03838
- [myelin-proteolipid] O-palmitoyltransferase (EC 2.3.1.100): Palmitoyl-CoA + Myelin proteolipid <=> CoA + Myelin proteolipid O-palmitoylprotein
   note: natural substrates, protein
   ids: KEGG R04022
- [ribosomal protein S18]-alanine N-acetyltransferase (EC 2.3.1.266); [ribosomal protein S5]-alanine N-acetyltransferase (EC 2.3.1.267): Acetyl-CoA + Ribosomal-protein L-alanine <=> CoA + Ribosomal-protein N-acetyl-L-alanine
   note: natural substrates, protein
   ids: KEGG R04316
- alcohol O-cinnamoyltransferase (EC 2.3.1.152): trans-Cinnamoyl beta-D-glucoside + Methanol <=> Methyl cinnamate + D-Glucose
   note: natural substrates
   ids: KEGG R04409
- alcohol O-cinnamoyltransferase (EC 2.3.1.152): trans-Cinnamoyl beta-D-glucoside + Ethanol <=> Ethyl cinnamate + D-Glucose
   note: natural substrates
   ids: KEGG R04410
- polysialic-acid O-acetyltransferase (EC 2.3.1.136): Acetyl-CoA + alpha-2,8-Linked polymer of sialic acid <=> CoA + Polysialic acid acetylated at O-7
   note: natural substrates, generic, polymer
   ids: KEGG R04484
- alcohol O-cinnamoyltransferase (EC 2.3.1.152): trans-Cinnamoyl beta-D-glucoside + Propane-1-ol <=> Propyl cinnamate + D-Glucose
   note: natural substrates
   ids: KEGG R05061
- mycocerosate synthase (EC 2.3.1.111); mycolipanoate synthase (EC 2.3.1.252): Acyl-CoA + n Methylmalonyl-CoA + 2n NADPH + 2n H+ + Acyl-carrier protein <=> Multi-methyl-branched acyl-[acp] + (n+1) CoA + n CO2 + 2n NADP+ + n H2O
   note: Acy-carrier protein is acp domain of the enzyme itself.   mycocerosyl-[acp]-forming (ec 2.3.1.111, see R11450)   mycolipanoyl-[acp]-forming (ec 2.3.1.252, see R11451); natural substrates, generic, protein
   ids: KEGG R05189
-  (EC 2.3.1): Malonamoyl-CoA + 8 Malonyl-CoA + Acyl-carrier protein <=> 18-Carbamoyl-3,5,7,9,11,13,15,17-octaoxooctadecanoyl-[acp] + 8 CO2 + 9 CoA
   note: minimal PKS, oxyABC (otcY1-2+otcY1-1+otcY1-3)   There are two proposed pathways for biosynthesis of the malonamate starter unit (see R11516).; natural substrates, protein
   ids: KEGG R06641
- polysialic-acid O-acetyltransferase (EC 2.3.1.136): Acetyl-CoA + alpha-2,8-Linked polymer of sialic acid <=> CoA + Polysialic acid acetylated at O-9
   note: natural substrates, generic, polymer
   ids: KEGG R07249
- lipoyl(octanoyl) transferase (EC 2.3.1.181): Octanoyl-[acp] + [Lipoyl-carrier protein]-L-lysine <=> [Protein]-N6-(octanoyl)-L-lysine + Acyl-carrier protein
   note: natural substrates, protein
   ids: KEGG R07766
- lipoyl(octanoyl) transferase (EC 2.3.1.181): Lipoyl-[acp] + [Lipoyl-carrier protein]-L-lysine <=> Protein N6-(lipoyl)lysine + Acyl-carrier protein
   note: natural substrates, protein
   ids: KEGG R07769
- monoterpenol O-acetyltransferase (EC 2.3.1.69): Acetyl-CoA + (+)-Borneol <=> CoA + Bornyl acetate
   note: natural substrates
   ids: KEGG R08532
- CO-methylating acetyl-CoA synthase (EC 2.3.1.169): Methyl-Co(III) corrinoid protein + CoA + CO2 + Reduced ferredoxin <=> Acetyl-CoA + Co(I) corrinoid protein + H2O + Oxidized ferredoxin
   note: carbon monoxide dehydrogenase/acetyl-CoA synthase   multi-step reaction (see R07157+R08433); natural substrates, multi-step reaction, protein
   ids: KEGG R09317
- very-long-chain 3-oxoacyl-CoA synthase (EC 2.3.1.199): Malonyl-CoA + Acyl-CoA <=> 3-Oxoacyl-CoA + CoA + CO2
   note: natural substrates, generic
   ids: 
- diacylglycerol O-acyltransferase (EC 2.3.1.20): Long-chain acyl-CoA <=> Wax ester
   note: natural substrates, generic
   ids: 
- CO-methylating acetyl-CoA synthase (EC 2.3.1.169): Tetrahydrofolate + Acetyl-CoA <=> 5-Methyltetrahydrofolate + CoA + CO
   note: natural substrates
   ids: 
- protein S-acyltransferase (EC 2.3.1.225): Palmitoyl-CoA + [Protein]-L-cysteine <=> S-Palmitoylprotein + CoA
   note: natural substrates, protein
   ids: 
- tRNAPhe {7-[3-amino-3-(methoxycarbonyl)propyl]wyosine37-N}-methoxycarbonyltransferase (EC 2.3.1.231): 7-[(3S)-3-Amino-3-(methoxycarbonyl)propyl]wyosine in tRNA(Phe) + S-Adenosyl-L-methionine + CO2 <=> Wybutosine in tRNA(Phe) + S-Adenosyl-L-homocysteine
   note: natural substrates, nucleotide
   ids: 
- 2-heptyl-4(1H)-quinolone synthase (EC 2.3.1.230): Octanoyl-CoA + L-Cysteinyl-protein <=> S-Octanoyl-L-cysteinyl-protein + CoA
   note: natural substrates, multi-step reaction, protein
   ids: 
- protein acetyllysine N-acetyltransferase (EC 2.3.1.286): NAD+ + Histone N6-acetyl-L-lysine + H2O <=> Nicotinamide + Histone-L-lysine + O-Acetyl-ADP-ribose + H+
   note: natural substrates
   ids: 
- N6-L-threonylcarbamoyladenine synthase (EC 2.3.1.234): L-Threonylcarbamoyladenylate + tRNA adenine <=> AMP + N6-L-Threonylcarbamoyladenine in tRNA
   note: natural substrates, nucleotide
   ids: 
-  (EC 2.3.1): Acetyl-CoA + Thienamycin <=> CoA + N-Acetylthienamycin
   note: natural substrates
   ids: 
-  (EC 2.3.1): Acetyl-CoA + Deacetylepithienamycin F <=> CoA + Epithienamycin F
   note: natural substrates
   ids: 
- dihydrolipoyllysine-residue (2-methylpropanoyl)transferase (EC 2.3.1.168): Propanoyl-CoA + Enzyme N6-(dihydrolipoyl)lysine <=> CoA + Enzyme N6-(S-propyldihydrolipoyl)lysine
   note: natural substrates
   ids: 
- monacolin J acid methylbutanoate transferase (EC 2.3.1.238): Monacolin J acid + (S)-2-Methylbutanoyl-[acp] <=> Lovastatin acid + Acyl-carrier protein
   note: natural substrates, protein
   ids: 
- lipid IVA palmitoyltransferase (EC 2.3.1.251): Palmitoylphosphatidylcholine + Hexa-acyl lipid A in lipopolysaccharide <=> 2-Acyl-sn-glycero-3-phosphocholine + Hepta-acyl lipid A in lipopolysaccharide
   note: natural substrates, generic, polymer
   ids: 
-  (EC 2.3.1): Acetyl-CoA + 3 Malonyl-CoA + Acyl-carrier protein <=> Orsellinate-[acp] + 4 CoA + 3 CO2 + H2O
   note: natural substrates, protein
   ids: 
- 2-methylbutanoate polyketide synthase (EC 2.3.1.244): 2 Malonyl-CoA + Acyl-carrier protein + 2 NADPH + 2 H+ + S-Adenosyl-L-methionine <=> (S)-2-Methylbutanoyl-[acp] + 2 CoA + 2 CO2 + 2 NADP+ + S-Adenosyl-L-homocysteine + H2O
   note: natural substrates, protein
   ids: 
- mycocerosate synthase (EC 2.3.1.111): Eicosanoyl-CoA + 4 Methylmalonyl-CoA + 8 NADPH + 8 H+ + Acyl-carrier protein <=> C32-Mycocerosyl-[acp] + 5 CoA + 4 CO2 + 8 NADP+ + 4 H2O
   note: natural substrates, protein
   ids: 
- mycolipanoate synthase (EC 2.3.1.252): Stearoyl-CoA + 3 Methylmalonyl-CoA + 6 NADPH + 6 H+ + Acyl-carrier protein <=> C27-Mycolipanoyl-[acp] + 4 CoA + 3 CO2 + 6 NADP+ + 3 H2O
   note: natural substrates, protein
   ids: 
- tetracycline polyketide synthase (EC 2.3.1.260): Malonamoyl-[acyl-carrier protein] + 8 Malonyl-CoA <=> 18-Carbamoyl-3,5,7,9,11,13,15,17-octaoxooctadecanoyl-[acp] + 8 CO2 + 8 CoA
   note: natural substrates, generic, protein
   ids: 
- anthraniloyl-CoA anthraniloyltransferase (EC 2.3.1.262): Anthraniloyl-CoA + L-Cysteinyl-protein <=> S-Anthraniloyl-L-cysteinyl-protein + CoA
   note: natural substrates, protein
   ids: 
- anthraniloyl-CoA anthraniloyltransferase (EC 2.3.1.262): S-Anthraniloyl-L-cysteinyl-protein + Malonyl-CoA <=> (2-Aminobenzoyl)acetyl-CoA + CO2 + S-Anthraniloyl-L-cysteinyl-protein
   note: natural substrates, protein
   ids: 
- 2-heptyl-4(1H)-quinolone synthase (EC 2.3.1.230): S-Octanoyl-L-cysteinyl-protein + (2-Aminobenzoyl)acetate <=> 1-(2-Aminophenyl)decane-1,3-dione + CO2 + L-Cysteinyl-protein
   note: natural substrates, multi-step reaction, protein
   ids: 
- (4-hydroxyphenyl)alkanoate synthase (EC 2.3.1.261): 4-Hydroxybenzoyl-[acp] + 8 Malonyl-CoA + 16 NADPH + 16 H+ <=> 17-(4-Hydroxyphenyl)heptadecanoyl-[acp] + 8 CO2 + 8 CoA + 16 NADP+ + 8 H2O
   note: natural substrates
   ids: 
- (4-hydroxyphenyl)alkanoate synthase (EC 2.3.1.261): 4-Hydroxybenzoyl-[acp] + 9 Malonyl-CoA + 18 NADPH + 18 H+ <=> 19-(4-Hydroxyphenyl)nonadecanoyl-[acp] + 9 CO2 + 9 CoA + 18 NADP+ + 9 H2O
   note: natural substrates
   ids: 
-  (EC 2.3.1): Pyrrole-2-carbonyl-[pcp] + Acyl-carrier protein <=> Pyrrolyl-2-carboxyl-S-[acyl-carrier protein] + Peptidyl-carrier protein
   note: natural substrates, generic, protein
   ids: 
- arylamine N-acetyltransferase (EC 2.3.1.5): Acetyl-CoA + Hydrazine <=> CoA + Acetylhydrazine
   note: natural substrates
   ids: 
-  (EC 2.3.1): Octadecanoyl-[acyl-carrier protein] + H. pylori KDO2-lipid IVA <=> Stearoyl-KDO2-lipid IVA + Acyl-carrier protein
   note: natural substrates, generic, protein
   ids: 
-  (EC 2.3.1): Tetradecanoyl-[acp] + Stearoyl-KDO2-lipid IVA <=> H. pylori KDO2-lipid A + Acyl-carrier protein
   note: natural substrates, protein
   ids: 
- lipid IVA palmitoyltransferase (EC 2.3.1.251): Palmitoylphosphatidylcholine + Deacyl-lipid IVA <=> 2-Acyl-sn-glycero-3-phosphocholine + Deacyl-lipid IVB
   note: natural substrates, generic
   ids: 
- octanoyl-[GcvH]:protein N-octanoyltransferase (EC 2.3.1.204): [Glycine cleavage system H]-N6-octanoyl-L-lysine + Lipoyl-carrier protein E2 <=> Glycine cleavage system H + [Lipoyl-carrier protein E2]-N6-octanoyl-L-lysine
   note: natural substrates, protein
   ids: 
- lipoyl amidotransferase (EC 2.3.1.200): Lipoylprotein + Lipoyl-carrier protein E2 <=> Glycine cleavage system H + Enzyme N6-(lipoyl)lysine
   note: natural substrates, protein
   ids: 
- lipoyl(octanoyl) transferase (EC 2.3.1.181): Octanoyl-[acp] + Lipoyl-carrier protein E2 <=> [Lipoyl-carrier protein E2]-N6-octanoyl-L-lysine + Acyl-carrier protein
   note: natural substrates, protein
   ids: 
- lipoyl(octanoyl) transferase (EC 2.3.1.181): Octanoyl-[acp] + Glycine cleavage system H <=> [Glycine cleavage system H]-N6-octanoyl-L-lysine + Acyl-carrier protein
   note: natural substrates, protein
   ids: 
-  (EC 2.3.1): Octanoyl-CoA + Lipoyl-carrier protein E2 <=> [Lipoyl-carrier protein E2]-N6-octanoyl-L-lysine + CoA
   note: natural substrates, protein
   ids: 
-  (EC 2.3.1): Heptaprenylglycerol + 2 Acetyl-CoA <=> Diacetylheptaprenylglycerol + 2 CoA
   note: natural substrates
   ids: 
- alpha-L-Rha-(1->2)-alpha-D-Man-(1->2)-alpha-D-Man-(1->3)-alpha-D-Gal-PP-Und 2IV-O-acetyltransferase (EC 2.3.1.303): Acetyl-CoA + alpha-L-Rha-(1->2)-alpha-D-Man-(1->2)-alpha-D-Man-(1->3)-alpha-D-Gal-1-PP-Und <=> CoA + alpha-L-RhaAc-(1->2)-alpha-D-Man-(1->2)-alpha-D-Man-(1->3)-alpha-D-Gal-1-PP-Und
   note: natural substrates
   ids: 
-  (EC 2.3.1): Cucurbitacin D + Acetyl-CoA <=> Cucurbitacin B + CoA
   note: natural substrates
   ids: 
-  (EC 2.3.1): Cucurbitacin I + Acetyl-CoA <=> Cucurbitacin E + CoA
   note: natural substrates
   ids: 
-  (EC 2.3.1): Deacetylcucurbitacin C + Acetyl-CoA <=> Cucurbitacin C + CoA
   note: natural substrates
   ids: 
- isocitrate O-dihydroxycinnamoyltransferase (EC 2.3.1.126): (E)-caffeoyl-CoA + D-threo-isocitrate = 2-caffeoylisocitrate + coenzyme A
   note: natural substrates
   ids: MetaCyc 2.3.1.126-RXN
- flavonol-3-O-triglucoside O-coumaroyltransferase (EC 2.3.1.173): (E)-4-coumaroyl-CoA + flavonol 3-O-(beta-D-glucosyl-(1->2)-beta-D-glucosyl (1->2)-beta-D-glucoside) = coenzyme A + flavonol 3-O-(6-(4-coumaroyl)-beta-D glucosyl-(1->2)-beta-D-glucosyl-(1->2)-beta-D-glucoside)
   note: natural substrates
   ids: MetaCyc 2.3.1.173-RXN
- beta-ketoacyl-[acyl-carrier-protein] synthase I (EC 2.3.1.41): long-chain fatty acyl-[acyl-carrier protein] + malonyl-[acp] + H+ = long-chain 3-oxoacyl-[acp] + CO2 + soluble [acyl-carrier protein]
   note: natural substrates, generic, protein
   ids: MetaCyc 2.3.1.41-RXN
- heparan-alpha-glucosaminide N-acetyltransferase (EC 2.3.1.78): acetyl-CoA + alpha-D-glucosaminide-[heparan sulfate] = N-acetyl-alpha-D-glucosaminide-[heparan sulfate] + coenzyme A
   note: natural substrates
   ids: MetaCyc 2.3.1.78-RXN
- glycylpeptide N-tetradecanoyltransferase (EC 2.3.1.97): myristoyl-CoA + N-terminal glycyl-[protein] = N-terminal N-myristoyl-glycyl-[protein] + coenzyme A + H+
   note: natural substrates, protein
   ids: MetaCyc 2.3.1.97-RXN
- quinate O-hydroxycinnamoyltransferase (EC 2.3.1.99): feruloyl-CoA + L-quinate = 4-O-feruloyl-D-quinate + coenzyme A
   note: natural substrates
   ids: MetaCyc 2.3.1.99-RXN
- diamine N-acetyltransferase (EC 2.3.1.57): acetyl-CoA + aliphatic alpha,omega-diamine = Aliphatic-N-Acetyl-Diamines + coenzyme A + H+
   note: natural substrates, generic
   ids: MetaCyc DIAMACTRANS-RXN
-  (EC 2.3.1): sophorosyloxydocosanoate + acetyl-CoA = 13-[O(2')-beta-D-glucopyranosyl-beta-D-glucopyranosyloxy]docosanoate O(6'')-acetate + coenzyme A
   note: natural substrates
   ids: MetaCyc DIGLUCO-DOCOSANOATE-ACETYLATION-RXN
-  (EC 2.3.1): 13-[O(2')-beta-D-glucopyranosyl-beta-D-glucopyranosyloxy]docosanoate O(6'')-acetate + acetyl-CoA = 13-sophorosyloxydocosanoate 6,6''-diacetate + coenzyme A
   note: natural substrates
   ids: MetaCyc DIGLUCOACETYL-DOCOSANOATE-ACETYL-RXN
-  (EC 2.3.1.M50): palmitoyl-CoA + [protein]-L-lysine = [protein]-N-palmitoyl-L-lysine + coenzyme A + H+
   note: natural substrates, protein
   ids: MetaCyc GLYCOPROTEIN-N-PALMITOYLTRANSFERASE-RXN
- glycoprotein O-fatty-acyltransferase (EC 2.3.1.142): palmitoyl-CoA + [glycolipid] L-serine = [protein]-O-palmitoyl-L-serine + coenzyme A
   note: natural substrates, protein
   ids: MetaCyc GLYCOPROTEIN-O-FATTY-ACYLTRANSFERASE-RXN
- histone acetyltransferase (EC 2.3.1.48): acetyl-CoA + [histone]-L-lysine = [histone]-N6-acetyl-L-lysine + coenzyme A + H+
   note: natural substrates, protein
   ids: MetaCyc HISTONE-ACETYLTRANSFERASE-RXN
- dihydrolipoyllysine-residue (2-methylpropanoyl)transferase (EC 2.3.1.168): 3-methylbutanoyl-CoA + [apo BCAA dehydrogenase E2 protein] N6-dihydrolipoyl-L-lysine = [apo BCAA dehydrogenase E2 protein] N6-S-[3-methylbutanoyl]dihydrolipoyl-L-lysine + coenzyme A
   note: A multimer (24-mer) of this enzyme forms the core of the multienzyme 3-methyl-2-oxobutanoate dehydrogenase complex, and binds tightly both |FRAME: 1.2.4.4-RXN "EC 1.2.4.4, 3-methyl-2-oxobutanoate dehydrogenase (2-methylpropanoyl-transferring)"| and |FRAME: 1.8.1.4-RXN "EC 1.8.1.4, dihydrolipoyl dehydrogenase"|. The lipoyl group of this enzyme is reductively 2-methylpropanoylated by |FRAME: 1.2.4.4-RXN "EC 1.2.4.4"|, and the only observed direction catalysed by EC 2.3.1.168 is that where this 2-methylpropanoyl is passed to coenzyme A. In addition to the |FRAME: 2.3.1.168-RXN "2-methylpropanoyl"| group, formed when |FRAME: 1.2.4.4-RXN "EC 1.2.4.4"| acts on the oxoacid that corresponds with valine, this enzyme also transfers the |FRAME: ISOVALERYLCOA-DHLIPOAMIDE-RXN "3-methylbutanoyl"| and |FRAME: MBCOA-DHLIPOAMIDE-RXN "S-2-methylbutanoyl"| groups, donated to it when |FRAME: 1.2.4.4-RXN "EC 1.2.4.4"| acts on the oxo acids corresponding with leucine and isoleucine.; natural substrates, protein
   ids: MetaCyc ISOVALERYLCOA-DHLIPOAMIDE-RXN
- dihydrolipoyllysine-residue (2-methylpropanoyl)transferase (EC 2.3.1.168): (2S)-2-methylbutanoyl-CoA + [apo BCAA dehydrogenase E2 protein] N6-dihydrolipoyl-L-lysine = [apo BCAA dehydrogenase E2 protein] N6-S-[2-methylbutanoyl]dihydrolipoyl-L-lysine + coenzyme A
   note: A multimer (24-mer) of this enzyme forms the core of the multienzyme 3-methyl-2-oxobutanoate dehydrogenase complex, and binds tightly both |FRAME: 1.2.4.4-RXN "EC 1.2.4.4, 3-methyl-2-oxobutanoate dehydrogenase (2-methylpropanoyl-transferring)"| and |FRAME: 1.8.1.4-RXN "EC 1.8.1.4, dihydrolipoyl dehydrogenase"|. The lipoyl group of this enzyme is reductively 2-methylpropanoylated by |FRAME: 1.2.4.4-RXN "EC 1.2.4.4"|, and the only observed direction catalysed by EC 2.3.1.168 is that where this 2-methylpropanoyl is passed to coenzyme A. In addition to the |FRAME: 2.3.1.168-RXN "2-methylpropanoyl"| group, formed when |FRAME: 1.2.4.4-RXN "EC 1.2.4.4"| acts on the oxoacid that corresponds with valine, this enzyme also transfers the |FRAME: ISOVALERYLCOA-DHLIPOAMIDE-RXN "3-methylbutanoyl"| and |FRAME: MBCOA-DHLIPOAMIDE-RXN "S-2-methylbutanoyl"| groups, donated to it when |FRAME: 1.2.4.4-RXN "EC 1.2.4.4"| acts on the oxo acids corresponding with leucine and isoleucine.; natural substrates, protein
   ids: MetaCyc MBCOA-DHLIPOAMIDE-RXN
- mycocerosate synthase (EC 2.3.1.111): long-chain fatty acyl-[mycocerosate synthase] + (S)-methylmalonyl-CoA + NADPH + H+ = tetramethylated mycocerosyl-[mycocerosate synthase] + coenzyme A + CO2 + NADP+ + H2O
   note: natural substrates, generic, protein
   ids: MetaCyc MYCOCEROSATE-SYNTHASE-RXN
- polysialic-acid O-acetyltransferase (EC 2.3.1.136): alpha 2,8-linked polysialate + acetyl-CoA = alpha 2,8-linked polysialate acetylated at O-7 + coenzyme A
   note: natural substrates, generic, polymer
   ids: MetaCyc POLYSIALIC-ACID-O-ACETYLTRANSFERASE-RXN
- acyl-homoserine-lactone synthase (EC 2.3.1.184): S-adenosyl-L-methionine + 3-oxododecanoyl-[acp] = soluble [acyl-carrier protein] + S-methyl-5'-thioadenosine + PAI-1 + H+
   note: Acyl-homoserine lactones (AHLs) are produced by a number of bacterial species and are used by them to regulate the expression of virulence genes in a process known as quorum-sensing.  Each bacterial cell has a basal level of AHL and, once the population density reaches a critical level, it triggers AHL-signaling which, in turn, initiates the expression of particular virulence genes.  N-(3-oxohexanoyl)-[acyl-carrier-protein] and hexanoyl-[acyl-carrier protein] are the best substrates.  The fatty-acyl substrate is derived from fatty-acid biosynthesis through acyl-[acyl-carrier-protein] rather than from fatty-acid degradation through acyl-CoA.  S-adenosyl-L-methionine cannot be replaced by methionine, S-adenosylhomocysteine, homoserine or homoserine lactone.; natural substrates, generic, protein
   ids: MetaCyc RXN-10023
- acyl-homoserine-lactone synthase (EC 2.3.1.184): S-adenosyl-L-methionine + (3R)-3-hydroxybutanoyl-[acp] = soluble [acyl-carrier protein] + S-methyl-5'-thioadenosine + HAI-1 + H+
   note: Acyl-homoserine lactones (AHLs) are produced by a number of bacterial species and are used by them to regulate the expression of virulence genes in a process known as quorum-sensing.  Each bacterial cell has a basal level of AHL and, once the population density reaches a critical level, it triggers AHL-signaling which, in turn, initiates the expression of particular virulence genes.  N-(3-oxohexanoyl)-[acyl-carrier-protein] and hexanoyl-[acyl-carrier protein] are the best substrates.  The fatty-acyl substrate is derived from fatty-acid biosynthesis through acyl-[acyl-carrier-protein] rather than from fatty-acid degradation through acyl-CoA.  S-adenosyl-L-methionine cannot be replaced by methionine, S-adenosylhomocysteine, homoserine or homoserine lactone.; natural substrates, generic, protein
   ids: MetaCyc RXN-10026
-  (EC 2.3.1): acetyl-CoA + malonyl-CoA + NADPH + H+ + dioxygen = hexaketide pyrone + CO2 + coenzyme A + H2O + NADP+
   note: This reaction was reproduced from the publication |CITS: [17229146]|.; natural substrates
   ids: MetaCyc RXN-10794
- phosphatidylcholine-retinol O-acyltransferase (EC 2.3.1.135): 11-cis retinol-[cellular-retinol-binding-protein] + phosphatidylcholine = cellular-retinol-binding protein + 11-cis-retinyl ester + 1-lysophosphatidylcholine
   note: Specific for transfer of the sn-1-acyl residue of phosphatidylcholine.; natural substrates, generic, protein
   ids: MetaCyc RXN-12563
-  (EC 2.3.1): palmitoyl-[acp] + malonyl-CoA + reduced two electron carrier + H+ = 1-heptadecene + CO2 + soluble [acyl-carrier protein] + coenzyme A + oxidized electron carrier
   note: natural substrates, generic, protein
   ids: MetaCyc RXN-13258
-  (EC 2.3.1): heptodecanoyl-[acp] + malonyl-CoA + H+ + reduced two electron carrier = 1-octadecene + CO2 + soluble [acyl-carrier protein] + coenzyme A + oxidized electron carrier
   note: natural substrates, generic, protein
   ids: MetaCyc RXN-13259
-  (EC 2.3.1): stearoyl-[acp] + malonyl-CoA + reduced two electron carrier + H+ = 1-nonadecene + CO2 + soluble [acyl-carrier protein] + coenzyme A + oxidized electron carrier
   note: natural substrates, generic, protein
   ids: MetaCyc RXN-13261